Pathway: 7-cyano-7-deazaguanine biosynthesis
Organism: Kineococcus radiotolerans (strain ATCC BAA-149 / DSM 14245 / SRS30216)

Class: Purine metabolism

Member: 7-cyano-7-deazaguanine synthase, gene queC (Krad_4380), UniProt A6WGA4, EC 6.3.4.20
  7-carboxy-7-carbaguanine + NH4(+) + 2 ATP => 7-cyano-7-carbaguanine + 2 AMP + 2 diphosphate + 2 H(+) [RHEA:27982]
  7-carboxy-7-carbaguanine + ATP + H(+) => 7-carboxyadenylyl-7-carbaguanine + diphosphate [RHEA:85175]
  7-carboxyadenylyl-7-carbaguanine + NH4(+) => 7-amido-7-carbaguanine + AMP + 2 H(+) [RHEA:85179]
  7-amido-7-carbaguanine + ATP => 7-iminomethyladenylyl-7-carbaguanine + diphosphate [RHEA:85183]
  7-iminomethyladenylyl-7-carbaguanine => 7-cyano-7-carbaguanine + AMP + H(+) [RHEA:85187]
  Cofactors: Zn(2+)
  Function: Catalyzes the ATP-dependent conversion of 7-carboxy-7-deazaguanine (CDG) to 7-cyano-7-deazaguanine (preQ(0)).
  Evidence for the pathway: by sequence model
